Organism: Mus musculus
Source: PhosphoSitePlus regulatory sites

Modified sites with a known effect (2):
- K46 ubiquitylation: STIGIDFkIRTVDIE | function: molecular association, regulation | protein binding: GDI1 (disrupted) | note: Promotes the Post-Golgi Tra?cking of TLR4 and TLR9 | PMID 35343654
- K58 ubiquitylation: DIEGKRIkLQVWDTA | domain Ras | function: molecular association, regulation | protein binding: GDI1 (disrupted) | note: Promotes the Post-Golgi Tra?cking of TLR4 and TLR9 | PMID 35343654

Protein: Rab13 (RAB13, member RAS oncogene family)
Protein type: G protein; G protein, monomeric; G protein, monomeric, Rab
UniProt: Q9DD03
